Complex: C-CFTR-NHERF-ezrin complex
Species: Homo sapiens
Database: CORUM
Description: There are two types of 1:1:1 ternary complexes formed between C-CFTR and NHERF·ezFERM. Ezrin is a regulator that can positively control the cooperative binding of NHERF with the cytoplasmic domains of CFTR, thus modulating the stoichiometry of C-CFTR to NHERF interaction. The regulation of NHERF by ezrin may be employed as a general mechanism to assemble channels and receptors in the membrane cytoskeleton. Gel filtration experiments show that the fraction eluted at 11.3 ml is a ternary complex with C-CFTR bound to the first PDZ domain of the binary NHERF·ezFERM complex.
Functions: monoatomic ion channel activity; cytoskeleton; plasma membrane; chloride transport
Disease: CFTR is involved in cystic fibrosis (PMID:10811849).
Cell line: epithelium
Purification: coimmunoprecipitation; light scattering; molecular sieving; surface plasmon resonance
Reference: PMID 16129695

Subunits (3):
- CFTR (CF transmembrane conductance regulator): Cystic fibrosis transmembrane conductance regulator; 1 copies
- EZR (ezrin): Ezrin; 1 copies
- NHERF1 (NHERF family PDZ scaffold protein 1): Na(+)/H(+) exchange regulatory cofactor NHE-RF1; 1 copies
